A KEGG ortholog group

## Functional classification
  KEGG Orthology (KO) > Brite Hierarchies > Protein families: genetic information processing > Spliceosome
  Spliceosome > Splicing related RNAs

The ortholog described above: small Cajal body-specific RNA 16
KEGG ortholog K27159
Symbol: SCARNA16, ACA47

## Genes in model organisms
  Homo sapiens (human): 124900440, 124900441, 124900528, 124900529, SCARNA16
  Mus musculus (house mouse): Gm25434
  Rattus norvegicus (rat): Scarna16

## References
  Kiss AM et al. Human box H/ACA pseudouridylation guide RNA machinery. Mol Cell Biol 24:5797-807 (2004) PMID:15199136
